Automatic matches of the figure's words to Homo sapiens gene names (unchecked): THRB, THRA

Caption: Scheme of the Functional Domains of SLR1 for the GA Signaling Pathway.The GA signal (yellow circle) is received by the signal perception domain, which consists of the conserved DELLA and TVHYNP regions and the nonconserved spacer region (red). The SLR1 received with the GA signal is degraded rapidly and disappears in the nuclei. The leucine zipper domain (dark blue) is essential for dimer formation by SLR1. The C-terminal half of SLR1 (blue), which is shared with other GRAS family genes, functions as a repression domain to prevent the action of GA. The Ser/Thr/Val-rich region (green) may work as a regulatory domain through the target sites of O-GlcNAcylation–phosphorylation regulation (see text for details).
Paper: The Gibberellin Signaling Pathway Is Regulated by the Appearance and Disappearance of SLENDER RICE1 in Nuclei. Hironori Itoh, et al. Plant Cell. 2002 Jan;14(1):57-70. PMC150551, F9
Pathway figure: Scheme of the Functional Domains of SLR1 for the GA Signaling Pathway.The GA signal (yellow circle) is received by the signal perception domain, which consists of the conserved DELLA and TVHYNP regions and the nonconserved spacer region (red)
